LG 268
Xenopus laevis, Comparative Toxicogenomics Database, MeSH C423914

LG 268 results in increased activity of protein:
- RXRA (PMID 15178767)
